2-amino-2-methyl-1-propanol
Rattus norvegicus, Comparative Toxicogenomics Database, MeSH C006551

2-amino-2-methyl-1-propanol results in decreased expression of mRNA:
- Acot5, Adam8, Adamts5, Adgrl3, Adhfe1, Adrb1, Agr2, Aldh1a7, Amn, Ap1m2, Asgr1, Atp4b, Atp6v1c2, Atp6v1g2, Bicdl1, Bicdl2, Bnc1, Bspry, C1qtnf9, C3, C5h1orf210, Cabcoco1, Cadps, Cage1, Camsap3, Cblc, Cbln1, Cbs, Cbx7, Ccdc141, Ccdc30, Ccl21, Cd24, Cdcp1, Cdh1, Cdkl1, Celsr2, Cfap161, Cfap43, Cfb, Cfc1, Chrnb1, Cibar2, Cimap1b, Cldn1, Cldn23, Cldn3, Cldn4, Cldn5, Cldn7, Cldn8, Cndp1, Cobl, Colq, Cox8b, Cpe, Cpne5, Cpxm2, Crb3, Creb5, Cwh43, Cxadr, Cyb561, Cyp2f4, Cyp4b1, Cyp4f1, Dcdc2a, Degs2, Dkk3, Dlx5, Dnah1, Dnah9, Dnai7, Dnase1l3, Dpp4, Drc1, Dsp, Dtx1, Dusp26, Dynlrb2, Dynlt4, Ednrb, Ehf, Ell3, Elovl7, Enpp2, Epb41l4b, Epb41l5, Epcam, Esrp1, F5, Fam180a, Fam227a, Sack1f, Fcrla, Fgf9, Fgl2, Folr1, Fstl4, G6pc1, Galnt15, Gfra4, Gpc3, Gpm6a, Gpr68, Gpr85, Grhl2, Hmgcs2, Hnf1b, Hook1, Hoxb8, Igfbp1, Igh-6, Igsf5, Il22ra2, Inmt, Drc9, Irf6, Jakmip1, Jsrp1, Jund, Kcnj13, Kcnj5, Kcnk1, Kdf1, Kirrel3, Klc3, Klhl35, Krt18, Krt8, Lama3, Lamb3, Ldlrad1, Lrp2, Lrrc23, Lrrn1, Lrrtm1, Mab21l3, Macrod1, Mal2, Mecom, Megf10, Misp, Moxd1, Msln, Msx1, Mtnr1a, Myo5b, Nalcn, Nherf4 (PMID 25088246)
- Nox1, Npas2, Nr1d1, Nr3c2, Nxph3, Ocln, Ogn, Ovol2, P2ry14, Paqr5, Pax8, Pcp4, Pde1c, Pde4c, Pdzk1ip1, Perp, Phkg1, Pinlyp, Plet1, Pllp, Podnl1, Ppl, Ppp2r2b, Prr15, Prss22, Prss30, Prss8, Ptgds, Ptger3, Ptpn18, Ptprr, Rab25, Rab33a, Rasa4, Rasd2, Ribc2, Ripk4, Ripor2, Rnf186, Sbspon, Scara5, Scg5, Scn7a, Sctr, Selenbp1, Serpina1, Serpina11, Sgca, Slc15a1, Slc22a15, Slc23a1, Slc26a4, Slc39a4, Slco1a4, Sln, Slpi, Slpi-ps1, Smim22, Sntg2, Sorl1, Spag8, Spint1, Spmip6, Sspn, Stxbp6, Sult1c2, Tacr1, Tacstd2, Tcap, Tekt4, Thbd, Thrb, Thrsp, Tjp3, Tmem116, Tmem158, Tmem184a, Tmem213, Cdc50b, Tmem45b, Tmprss13, Tmprss2, Trim63, Tp63, Trpv6, Tspan1, Tspan8, Ttll2, Unc93a, Upk3bl1, Urah, Vipr2, Vit, Vwa2, Vwc2, Wipf3, Wwc1, Xdh, Zmynd10 (PMID 25088246)

2-amino-2-methyl-1-propanol results in increased expression of mRNA:
- 2610318N02Rikl, Adamts3, Agxt, Angpt4, Anln, Anlnl1, Arhgap11a, Aunip, Aurka, Bard1, Bmal2, Bmp6, Brca1, Btbd16, Bub1, Bub1b, Ccbe1, Ccdc42, Ccnb1, Cdc20, Cdc25c, Cdc6, Cdca5, Cdca8, Cenpe, Cenpi, Cep55, Cep72, Cfi, Cit, Clspn, Col14a1, Ddias, Dhcr24, Dhfr, Diaph3, Doxl2, Dsn1, Ect2, Etnk1, Exosc9, Sack1d, Fancd2, Fbln2, Fgfr3, Fignl1, Fntb, G2e3, Gan, Gas2l3, Gen1, H2BC15, Hcrtr1, Hmmr, Igdcc3, Itga8, Kank4, Kif11, Kif18a, Kif20a, Kif2c, Kif4a, Kifc1, Knstrn, Mastl, Mcm10, Mcm3, Mcm5, Mcm6, Mki67, Mug1, Ncapg, Nuf2, Nusap1, Orc1, Parpbp, Pbk, Pcdh17, Pcp4l1, Pcsk9, Pimreg, Plcxd3, Pole2, Polq, Psat1, Racgap1, Rad51, Rad54b, Ramp3, Rec114, Sgo1, Sgo2, Shcbp1, Ska1, Ska3, Slc16a4, Smad6, Sox11, Spag5, Spdl1, Stil, Tacc3, Tgs1, Ticrr, Tinagl1, Tmem119, Top2a, Traip, Trip13, Wnt10a, Zfp185 (PMID 25088246)
